Gpr112: innate immunity interactions
Curated in InnateDB. Organism: Mus musculus.

Stat4 interacts with Gpr112 (transcriptional regulation; Gpr112 dna). chromatin immunoprecipitation array, CD4-positive helper T cell, PMID 19710469